Ligand: nifedipine
Type: synthetic organic, approved drug

Targets:
- Cav1.1 [Cacna1s] (gating inhibitor, antagonist; pIC50 6.3; rat; PMID 2451745)
- Cav1.2 [Cacna1c] (gating inhibitor, antagonist; pIC50 8.1-8.7; rat; 100-fold difference for nifedipine on rat smooth (pIC50 8.5) versus cardiac (pIC50 6.5) cells in vitro (Perez-Vizcaino et al. 1993).; PMID 11045961, 7506331)
- Cav1.3 [CACNA1D] (gating inhibitor, antagonist; pIC50 7.7; human; PMID 19029287)
- Cav1.4 [CACNA1F] (gating inhibitor, antagonist; pIC50 6.0; human; PMID 14973233)
- glycine receptor α1 subunit [GLRA1] (antagonist, selective; pIC50 5.5; human)
- glycine receptor α3 subunit [GLRA3] (antagonist, selective; pIC50 4.5; human)
- glycine receptor β subunit [GLRB] (antagonist, selective; pIC50 4.9; human; when co-expressed with the α3 subunit)
- glycine receptor β subunit [GLRB] (antagonist, selective; pIC50 5.9; human; when co-expressed with the α1 subunit)
- Kv1.1 [Kcna1] (channel blocker; pIC50 4.0; mouse; PMID 7517498)
- Kv1.2 [Kcna2] (channel blocker, pore blocker; pKd 4.7; rat; PMID 7517498)
- Kv1.5 [KCNA5] (channel blocker; pKd 4.1; human; PMID 7517498)
- Kv1.7 [Kcna7] (channel blocker; pIC50 4.9; mouse; PMID 9488722)
- Kv3.1 [Kcnc1] (channel blocker; pIC50 3.9; mouse; PMID 7517498)
- Pregnane X receptor [NR1I2] (agonist; human; PMID 9770465)
- TRPM3 [TRPM3] (activator, non-selective; human)